Organism: Homo sapiens
Source: DGIdb, category

Members (16):
FAN1, MTM1, MTMR1, MTMR10, MTMR11, MTMR12, MTMR14, MTMR2, MTMR3, MTMR4, MTMR6, MTMR7, MTMR8, MTMR9, SBF1, SBF2

Category: MYOTUBULARIN RELATED PROTEIN PHOSPHATASE